Importance of FXR in the enterohepatic circulation of BAs
Farnesoid X receptor (FXR) as a potential therapeutic target for lung diseases: a narrative review. Yangyang Cao, et al. J Thorac Dis. 2024 Nov 29;16(11). PMC11635231, F2

The importance of FXR in the enterohepatic circulation of BAs. BAs directly bind to and activate FXR in the liver and intestine, leading to the transcription of target genes. The genes that are induced or inhibited after FXR activation are displayed in light green markers and purple markers, respectively. BAs are synthesized in hepatocytes through classical and alternative pathways, bind to taurine or glycine through BACS and BAAT, and are secreted through the bile duct membrane through two ABC transporters (BSEP and MRP2). They are stored in the gallbladder and then excreted into the intestinal lumen, where they can emulsify dietary lipids. Approximately 95% of BAs in the intestinal lumen are reabsorbed by ASBT on intestinal epithelial cells, and bind to FXR, increasing the expression of IBABP and two transporters, OSTα/OSTβ, which promote the return of BAs to the liver. BAs circulating in the liver are absorbed by the liver’s NTCP and OATP, which are inhibited by BAs. Two FXR-dependent pathways inhibit BA synthesis, thereby regulating BA homeostasis. Pathway 1: the intrahepatic high concentration of BAs activates the FXR/SHP pathway, thereby inhibiting the expression of CYP7A1 and CYP8B1 in the liver, and reducing BA synthesis. Pathway 2: the high concentration of BAs in the intestine activates FXR to induce the secretion of FGF15/19 into the enterohepatic circulation, and interacts with FGFR4 and its co-receptor β-klotho on hepatocytes, activates the JNK and ERK1/2 pathways, down-regulates the expression of CYP7A1 and CYP8B1, and limits BA synthesis. Created with BioRender.com. FXR, farnesoid X receptor; SHP, small heterodimer chaperone; LRH-1, liver receptor homolog 1; HNF-4α, hepatic nuclear factor 4α; OSTα/β, organic solute transporter α and β heterodimer; MRP4, multi-drug resistance protein 4; JNK, c-Jun N-terminal kinase; ERK1/2, extracellular regulated protein kinases 1/2; FGFR4, FGF receptor 4; CYP7A1, cholesterol-7a-hydroxylase; CYP8B1, sterol 12a-hydroxylase; CA, cholic acid; T/GCA, taurine or glycine combined with CA; BAAT, BA-coenzyme a-amino acid transferase; BACS, bile salt coenzyme A synthetase; CDCA, chenodeoxycholic acid; T/GCDCA, taurine or glycine combined with CDCA; MDR3, multidrug resistance transporter 3; ABCG5, ATP-binding cassette transporters G5; ABCG8, ATP-binding cassette transporters G8; BSEP, bile salt export pump; MRP2, multi-drug resistance protein 2; OATP, organic anion transport peptide; NTCP, sodium/taurocholate cotransporter polypeptide; IBABP, ileum bile acid binding protein; ASBT, apical sodium-dependent BA transporter; FGF15/19, fibroblast growth factor-15/19; BSH, bile salt hydrolase; LCA, lithocholic acid; DCA, deoxycholic acid; BA, bile acid; ABC, ATP-binding cassette

Candidate Homo sapiens genes, from OCR of the figure and alias matching: CYP7A1, ABCG5, ABCG8, HNF4A, CYP8B1, CYP27A1, CYP7B1, BAAT, GCA, FGFR4, FGF19
